Regulon: ArgR regulon
Organism: Actinobacillus succinogenes 130Z
Source: RegPrecise 3
Regulator type: Transcription factor
Regulation mode: repressor (activator)
Size: 14 genes in 7 operons
Method: comparative genomics reconstruction; positions are relative to the first gene's start codon
Biological process: Arginine biosynthesis
Effector: Arginine
Regulator family: ArgR
Regulator locus tag: Asuc_1613
Regulog: ArgR - Pasteurellales

Regulated operons:
Operon artP-artI-artQ-artM
  Sites: ATTGCATACTTATGCAAA at -69 (score 4.8); TATTAATATTATTGCAAT at -48 (score 3.7)
  artP (Asuc_0620): Arginine ABC transporter, ATP-binding protein
  artI (Asuc_0619): Arginine ABC transporter, substrate-binding protein ArtI
  artQ (Asuc_0618): Arginine ABC transporter, permease protein 1
  artM (Asuc_0617): Arginine ABC transporter, permease protein 2
Operon argC-argB-argH
  Sites: TTTAAATATTTATGCAGA at -73 (score 4.9); ATAGCATAATTAATCACT at -52 (score 4.8)
  argC (Asuc_0255): N-acetyl-gamma-glutamyl-phosphate reductase (EC 1.2.1.38)
  argB (Asuc_0254): Acetylglutamate kinase (EC 2.7.2.8)
  argH (Asuc_0253): Argininosuccinate lyase (EC 4.3.2.1)
Operon argE
  Sites: AGTGATTAATTATGCTAT at -68 (score 4.7); TCTGCATAAATATTTAAA at -47 (score 4.6)
  argE (Asuc_0256): Acetylornithine deacetylase (EC 3.5.1.16)
Operon argR-yfcH
  Sites: CTTAAATTTTTATTGATT at -43 (score 4.2); TTTGAATTTTTATGCAGA at -22 (score 5)
  argR (Asuc_1613): Arginine metabolism transcriptional regulator ArgR
  yfcH (Asuc_1614): Conserved hypothetical protein
Operon argA
  Sites: TTTGCATATAAATTCATA at -48 (score 5); AATGAATAATTATTTATC at -27 (score 4.9)
  argA (Asuc_0891): N-acetylglutamate synthase (EC 2.3.1.1)
Operon argD
  Sites: ATTGAATTTTTATTCAAA at -86 (score 5.5); ATTGCATAATAAATCAAA at -65 (score 5)
  argD (Asuc_0913): Acetylornithine aminotransferase (EC 2.6.1.11)
Operon carA-carB
  Sites: AATGAATTTTTATGCAAA at -260 (score 5.2); AAAGCATAAATAATCATT at -239 (score 4.9)
  carA (Asuc_0545): Carbamoyl-phosphate synthase small chain (EC 6.3.5.5)
  carB (Asuc_0546): Carbamoyl-phosphate synthase large chain (EC 6.3.5.5)
